An enzyme

## Reaction
* Preferential release of a C-terminal lysine or arginine amino acid

Name of this enzyme: carboxypeptidase B
EC 3.4.17.2
Class: Hydrolases > Acting on peptide bonds (peptidases) > Metallocarboxypeptidases
Also called: protaminase; pancreatic carboxypeptidase B; tissue carboxypeptidase B; peptidyl-L-lysine [L-arginine]hydrolase

## Comment
* A zinc enzyme formed from procarboxypeptidase B. Isolated from cattle, pig and dogfish pancreas and other sources, including skin fibroblasts [3] and adrenal medulla [4]. In peptidase family M14 (carboxypeptidase A family).

## Orthologs
* carboxypeptidase B (CPB1, K01291): human CPB1

## History
* EC 3.4.17.2 created 1961 as EC 3.4.2.2, transferred 1972 to EC 3.4.12.3, transferred 1978 to EC 3.4.17.2

## References
* Folk JE. Carboxypeptidase B (porcine pancreas). Methods Enzymol 19:504-508 (1970)
* Brodrick JW et al. Human carboxypeptidase B. II. Purification of the enzyme from pancreatic tissue and comparison with the enzymes present in pancreatic secretion. Biochim Biophys Acta 452:468-81 (1976) PMID:1009123
* Butterworth J and Duncan JJ. Carboxypeptidase B activity of cultured skin fibroblasts and relationship to cystic fibrosis. Clin Chim Acta 97:39-43 (1979) PMID:40714
* Wallace EF et al. Carboxypeptidase B activity from adrenal medulla--is it involved in the processing of proenkephalin? Life Sci 31:1793-6 (1982) PMID:6130442
